Reaction catalysed:
- benzene-1,2,4-triol + O2 = maleylacetate + 2 H(+)
Rhea reactions: benzene-1,2,4-triol + O2 = maleylacetate + 2 H(+) (RHEA:35595)
Cofactors recorded on its proteins: Fe(3+) (6)
Pathways recorded on its proteins:
- Aromatic compound metabolism (4)
- Aromatic compound metabolism; beta-ketoadipate pathway; 3-oxoadipate from 3,4-dihydroxybenzoate (1)
- Xenobiotic degradation (1)

Swiss-Prot proteins (6 in 5 organisms):
- Aspergillus niger (strain ATCC MYA-4892 / CBS 513.88 / FGSC A1513): hqdA (A2QAP8)
- Corynebacterium glutamicum (strain ATCC 13032 / DSM 20300 / JCM 1318 / BCRC 11384 / CCUG 27702 / LMG 3730 / NBRC 12168 / NCIMB 10025 / NRRL B-2784 / 534): Cgl1160 (Q8NR92), Cgl3056 (Q8NL92)
- Nocardioides simplex (Arthrobacter simplex): chqB (Q5PXQ6)
- Rhizobium sp. (strain MTP-10005): graB (A1IIX3)
- Rhodococcus opacus (Nocardia opaca): npcC (Q6F4M7)

This is EC 1.13.11.37, hydroxyquinol 1,2-dioxygenase.
Class: Oxidoreductases (EC 1.-.-.-) > Acting on single donors with incorporation of molecular oxygen (oxygenases). The oxygen incorporated need not be derived from O2 (EC 1.13.-.-) > With incorporation of two atoms of oxygen (EC 1.13.11.-)
Comments:
- Highly specific; catechol and pyrogallol are acted on at less than 1% of the rate at which hydroxyquinol is oxidized.
